Curated chemical-gene interactions, Comparative Toxicogenomics Database
Organism: Mus musculus

Effects on cell and tissue processes:
- [2-chloroethyl ethyl sulfide affects metabolic process] which results in increased abundance of the compound, in Plasma (PMID 34534560)

Compound: Muramic Acids (MeSH D009112)
